LARS1 (Homo sapiens): relations recorded in PathBank
These relations were computed from reaction records, so a cited paper may support only one of the underlying steps.

LARS1 catalyses a step that precedes the step catalysed by ADSL; AK1; AMPD1 [PMID 1429593, 8052601, 8078941, 8188258, 8449960, 9278442 and 5 more]; APRT; ASNS; DARS1; ENPP1; EPRS1; NARS1; PRPS1L1; SEPHS2.